TBC1D15 (Homo sapiens): relations recorded in Comparative Toxicogenomics Database
Pathway Commons computed the links between genes from records about chemicals. Many just mean that two genes share a chemical or a treatment in the cited papers.

TBC1D15 has its expression controlled by NOG [PMID 27188386].
TBC1D15 has its state changed by OGA.
TBC1D15 is affected by Arsenic Trioxide [PMID 20458559]; FR900359 [PMID 37730182]; acrolein [PMID 32699268]; aflatoxin B1 [PMID 27153756, 30157460]; aflatoxin M1 [PMID 30928695]; all-trans-retinoic acid [PMID 33167477]; alpha-pinene [PMID 32699268]; aristolochic acid A [PMID 33212167]; auramine O [PMID 28722353]; benzo[a]pyrene [PMID 27901495]; benzo[e]pyrene [PMID 30157460]; cadmium atom [PMID 23369406]; clorgyline [PMID 19691856]; clozapine [PMID 36482696]; cobalt dichloride [PMID 19320972, 24386269]; copper(II) oxide [PMID 22077320]; copper(II) sulfate [PMID 19549813]; coumarin [PMID 35688186]; cyclosporin A [PMID 20106945, 25562108, 27989131]; dicrotophos [PMID 28302478]; dorsomorphin [PMID 27188386]; enzyme inhibitor [PMID 23301498]; gallic acid [PMID 34408198]; ivermectin [PMID 32959892]; methapyrilene [PMID 30157460].
TBC1D15 is affected by methyl methanesulfonate [PMID 23649840]; methylparaben [PMID 31745603]; ozone [PMID 32699268]; paracetamol [PMID 29067470]; phenobarbital [PMID 19159669, 23091169]; phenylmercury acetate [PMID 26272509, 27188386]; sodium arsenite [PMID 33939924]; trichostatin A [PMID 24935251]; tunicamycin [PMID 22378314]; valproic acid [PMID 23179753, 24383497, 26272509, 27188386, 29154799]; volatile organic compound [PMID 32699268].
TBC1D15 is in a complex with CAPRIN1.